MNXR205379: reaction in the MetaNetX namespace

Reaction: (S)-carnitine [side 1] + O-tetradecanoyl-(R)-carnitine [side 2] = (S)-carnitine [side 2] + O-tetradecanoyl-(R)-carnitine [side 1]
Mass and charge balanced. Transport between compartments.
Compounds:
- (S)-carnitine (MNXM1105736; chebi:11060), C7H15NO3, charge 0, SMILES C[N+](C)(C)C[C@@H](O)CC(=O)[O-]
- O-tetradecanoyl-(R)-carnitine (MNXM83844; chebi:84634), C21H41NO4, charge 0, SMILES CCCCCCCCCCCCCC(=O)O[C@H](CC(=O)[O-])C[N+](C)(C)C

The same reaction in each source database:
- VMH HMR_2609: L-Carnitine [cytosol] + Tetradecanoylcarnitine [mitochondrion] => L-Carnitine [mitochondrion] + Tetradecanoylcarnitine [cytosol]
- VMH HMR_2612: L-Carnitine [cytosol] + tetradecanoyl carnitine [mitochondrion] => L-Carnitine [mitochondrion] + tetradecanoyl carnitine [cytosol]
- VMH HMR_2791: L-Carnitine [cytosol] + Tetradecanoylcarnitine [endoplasmic reticulum] => L-Carnitine [endoplasmic reticulum] + Tetradecanoylcarnitine [cytosol]
- VMH HMR_2793: L-Carnitine [cytosol] + tetradecanoyl carnitine [endoplasmic reticulum] => L-Carnitine [endoplasmic reticulum] + tetradecanoyl carnitine [cytosol]
